Complex: CBF1-MET4-MET28 sulfur metabolism transcription factor complex
Organism: Saccharomyces cerevisiae S288C
Complex Portal accession: CPX-1016

Transcription factor complex regulating sulfur metabolism. MET4 lacks DNA-binding ability and relies on its interaction with CBF1 to activate its targets. CBF1 is a basic helix–loop–helix factor protein that that homodimerizes to bind a cis-regulatory element CACGTGA motif and then recruits the transactivator MET4 to promoters. MET28 acts to stabilise the complex.

Gene Ontology: RNA polymerase II transcription factor activity, sequence-specific DNA binding (GO:0000981); positive regulation of transcription from RNA polymerase II promoter (GO:0045944); regulation of sulfur metabolic process (GO:0042762); Cbf1-Met4-Met28 complex (GO:0089713)

Components:
- CBF1 (Centromere-binding protein 1, UniProt P17106), 2 copies
- MET4 (Transcriptional activator of sulfur metabolism MET4, UniProt P32389)
- MET28 (Transcriptional activator of sulfur metabolism MET28, UniProt P40573)

Evidence: biological system reconstruction evidence based on inference from background scientific knowledge used in manual assertion (ECO:0005547)